Folic Acid (part 6 of 43)
Mus musculus, Comparative Toxicogenomics Database, MeSH D005492

- [Methionine deficiency co-treated with Choline deficiency co-treated with Folic Acid deficiency] results in increased expression of BCL2L14 mRNA (PMID 20938992)
- [Methionine deficiency co-treated with Choline deficiency co-treated with Folic Acid deficiency] results in increased expression of BCL2L2 mRNA (PMID 20938992)
- [1,2-Dimethylhydrazine co-treated with Folic Acid] results in decreased expression of BCL3 mRNA (PMID 22206623)
- [1,2-Dimethylhydrazine co-treated with Folic Acid] results in decreased expression of BCL7A mRNA (PMID 22206623)
- Folic Acid inhibits the reaction [1,2-Dimethylhydrazine results in increased expression of BCL7C mRNA] (PMID 22206623)
- [1,2-Dimethylhydrazine co-treated with Folic Acid] results in decreased expression of BCLAF1 mRNA (PMID 22206623)
- [Methionine deficiency co-treated with Choline deficiency co-treated with Folic Acid deficiency] results in increased methylation of BCLAF1 gene (PMID 20938992)
- [1,2-Dimethylhydrazine co-treated with Folic Acid] results in increased expression of BCLAF3 mRNA (PMID 22206623)
- [1,2-Dimethylhydrazine co-treated with Folic Acid] results in increased expression of BCOR mRNA (PMID 22206623)
- [Methionine deficiency co-treated with Choline deficiency co-treated with Folic Acid deficiency] results in decreased methylation of BCOR gene (PMID 20938992)
- [Methionine deficiency co-treated with Choline deficiency co-treated with Folic Acid deficiency] results in decreased expression of BCORL1 mRNA (PMID 20938992)
- [1,2-Dimethylhydrazine co-treated with Folic Acid] results in increased expression of BCR mRNA (PMID 22206623)
- [1,2-Dimethylhydrazine co-treated with Folic Acid] results in increased expression of BCS1L mRNA (PMID 22206623)
- [1,2-Dimethylhydrazine co-treated with Folic Acid] results in decreased expression of BDH1 mRNA (PMID 22206623)
- [Methionine deficiency co-treated with Choline deficiency co-treated with Folic Acid deficiency] results in decreased methylation of BDNF gene (PMID 20938992)
- [1,2-Dimethylhydrazine co-treated with Folic Acid] results in decreased expression of BECN1 mRNA (PMID 22206623)
- [Methionine deficiency co-treated with Choline deficiency co-treated with Folic Acid deficiency] results in increased methylation of BECN1 gene (PMID 20938992)
- [Methionine deficiency co-treated with Choline deficiency co-treated with Folic Acid deficiency] results in increased expression of BEST1 mRNA (PMID 20938992)
- [1,2-Dimethylhydrazine co-treated with Folic Acid] results in decreased expression of BET1L mRNA (PMID 22206623)
- [Methionine deficiency co-treated with Choline deficiency co-treated with Folic Acid deficiency] results in increased expression of BEX1 mRNA (PMID 20938992)
- [Methionine deficiency co-treated with Choline deficiency co-treated with Folic Acid deficiency] results in increased expression of BEX2 mRNA (PMID 20938992)
- [1,2-Dimethylhydrazine co-treated with Folic Acid] results in decreased expression of BEX3 mRNA (PMID 22206623)
- [Methionine deficiency co-treated with Choline deficiency co-treated with Folic Acid deficiency] results in increased expression of BEX3 mRNA (PMID 20938992)
- [Methionine deficiency co-treated with Choline deficiency co-treated with Folic Acid deficiency] results in increased expression of BEX4 mRNA (PMID 20938992)
- [Methionine deficiency co-treated with Choline deficiency co-treated with Folic Acid deficiency] results in increased expression of BGLAP3 mRNA (PMID 20938992)
- [Methionine deficiency co-treated with Choline deficiency co-treated with Folic Acid deficiency] results in increased expression of BHLHA15 mRNA (PMID 20938992)
- [Methionine deficiency co-treated with Choline deficiency co-treated with Folic Acid deficiency] results in increased expression of BHLHB9 mRNA (PMID 20938992)
- [1,2-Dimethylhydrazine co-treated with Folic Acid] results in decreased expression of BHLHE40 mRNA (PMID 22206623)
- [Methionine deficiency co-treated with Choline deficiency co-treated with Folic Acid deficiency] results in decreased methylation of BHLHE41 gene (PMID 20938992)
- [Choline deficiency co-treated with Folic Acid deficiency] affects the expression of BHMT mRNA (PMID 23439872)
- [Choline deficiency co-treated with Folic Acid deficiency co-treated with Methionine deficiency] results in decreased expression of BHMT mRNA (PMID 29127188)
- [Methionine deficiency co-treated with Choline deficiency co-treated with Folic Acid deficiency] results in increased expression of BICC1 mRNA (PMID 20938992)
- [1,2-Dimethylhydrazine co-treated with Folic Acid] results in decreased expression of BID mRNA (PMID 22206623)
- [1,2-Dimethylhydrazine co-treated with Folic Acid] results in increased expression of BIN1 mRNA (PMID 22206623)
- [Methionine deficiency co-treated with Choline deficiency co-treated with Folic Acid deficiency] results in decreased methylation of BIN1 gene (PMID 20938992)
- [1,2-Dimethylhydrazine co-treated with Folic Acid] results in decreased expression of BIN3 mRNA (PMID 22206623)
- [1,2-Dimethylhydrazine co-treated with Folic Acid] results in decreased expression of BIRC5 mRNA (PMID 22206623)
- [1,2-Dimethylhydrazine co-treated with Folic Acid] results in decreased expression of BLNK mRNA (PMID 22206623)
- [Methionine deficiency co-treated with Choline deficiency co-treated with Folic Acid deficiency] results in increased expression of BLNK mRNA (PMID 20938992)
- [1,2-Dimethylhydrazine co-treated with Folic Acid] results in decreased expression of BLOC1S4 mRNA (PMID 22206623)
- [1,2-Dimethylhydrazine co-treated with Folic Acid] results in decreased expression of BLOC1S5 mRNA (PMID 22206623)
- [Methionine deficiency co-treated with Choline deficiency co-treated with Folic Acid deficiency] results in decreased methylation of BLOC1S5 gene (PMID 20938992)
- [1,2-Dimethylhydrazine co-treated with Folic Acid] results in increased expression of BLOC1S6 mRNA (PMID 22206623)
- [Methionine deficiency co-treated with Choline deficiency co-treated with Folic Acid deficiency] results in decreased methylation of BLTP3A gene (PMID 20938992)
- [1,2-Dimethylhydrazine co-treated with Folic Acid] results in decreased expression of BLVRA mRNA (PMID 22206623)
- [Choline deficiency co-treated with Folic Acid deficiency co-treated with Methionine deficiency] results in increased expression of BMAL1 mRNA (PMID 29127188)
- Folic Acid inhibits the reaction [1,2-Dimethylhydrazine results in increased expression of BMAL1 mRNA] (PMID 22206623)
- [1,2-Dimethylhydrazine co-treated with Folic Acid] results in increased expression of BMI1 mRNA (PMID 22206623)
- [1,2-Dimethylhydrazine co-treated with Folic Acid] results in decreased expression of BMP3 mRNA (PMID 22206623)
- Folic Acid inhibits the reaction [1,2-Dimethylhydrazine results in increased expression of BMP4 mRNA] (PMID 22206623)
- [Methionine deficiency co-treated with Choline deficiency co-treated with Folic Acid deficiency] results in increased methylation of BMP4 gene (PMID 20938992)
- [Methionine deficiency co-treated with Choline deficiency co-treated with Folic Acid deficiency] results in decreased methylation of and results in increased expression of BMP8B (PMID 20938992)
- [Methionine deficiency co-treated with Choline deficiency co-treated with Folic Acid deficiency] results in decreased methylation of BMP8B gene (PMID 20938992)
- [Methionine deficiency co-treated with Choline deficiency co-treated with Folic Acid deficiency] results in increased expression of BMP8B mRNA (PMID 20938992)
- [Methionine deficiency co-treated with Choline deficiency co-treated with Folic Acid deficiency] results in increased expression of BMPER mRNA (PMID 20938992)
- Folic Acid inhibits the reaction [1,2-Dimethylhydrazine results in decreased expression of BMPR1A mRNA] (PMID 22206623)
- [Methionine deficiency co-treated with Choline deficiency co-treated with Folic Acid deficiency] results in decreased methylation of BMPR2 gene (PMID 20938992)
- [Methionine deficiency co-treated with Choline deficiency co-treated with Folic Acid deficiency] results in decreased methylation of BMS1 gene (PMID 20938992)
- [Methionine deficiency co-treated with Choline deficiency co-treated with Folic Acid deficiency] results in decreased methylation of BNC1 gene (PMID 20938992)
- [Methionine deficiency co-treated with Choline deficiency co-treated with Folic Acid deficiency] results in increased methylation of BNIP1 gene (PMID 20938992)
- [Methionine deficiency co-treated with Choline deficiency co-treated with Folic Acid deficiency] results in increased expression of BOC mRNA (PMID 20938992)
- [1,2-Dimethylhydrazine co-treated with Folic Acid] results in decreased expression of BOD1 mRNA (PMID 22206623)
- [1,2-Dimethylhydrazine co-treated with Folic Acid] results in decreased expression of BOLA3 mRNA (PMID 22206623)
- [1,2-Dimethylhydrazine co-treated with Folic Acid] results in decreased expression of BOP1 mRNA (PMID 22206623)
- [1,2-Dimethylhydrazine co-treated with Folic Acid] results in decreased expression of BORCS6 mRNA (PMID 22206623)
- Folic Acid inhibits the reaction [1,2-Dimethylhydrazine results in increased expression of BPGM mRNA] (PMID 22206623)
- [1,2-Dimethylhydrazine co-treated with Folic Acid] results in decreased expression of BPHL mRNA (PMID 22206623)
- [Methionine deficiency co-treated with Choline deficiency co-treated with Folic Acid deficiency] results in increased methylation of BPHL gene (PMID 20938992)
- [1,2-Dimethylhydrazine co-treated with Folic Acid] results in decreased expression of BPNT2 mRNA (PMID 22206623)
- [Methionine deficiency co-treated with Choline deficiency co-treated with Folic Acid deficiency] results in increased expression of BPNT2 mRNA (PMID 20938992)
- Folic Acid inhibits the reaction [1,2-Dimethylhydrazine results in decreased expression of BPTF mRNA] (PMID 22206623)
- [Methionine deficiency co-treated with Choline deficiency co-treated with Folic Acid deficiency] results in increased expression of BRCA1 mRNA (PMID 20938992)
- [Methionine deficiency co-treated with Choline deficiency co-treated with Folic Acid deficiency] results in decreased methylation of BRCA2 gene (PMID 20938992)
- Folic Acid inhibits the reaction [1,2-Dimethylhydrazine results in decreased expression of BRCC3 mRNA] (PMID 22206623)
- [Methionine deficiency co-treated with Choline deficiency co-treated with Folic Acid deficiency] results in decreased methylation of BRD3 gene (PMID 20938992)
- [Methionine deficiency co-treated with Choline deficiency co-treated with Folic Acid deficiency] results in decreased methylation of BRD7 gene (PMID 20938992)
- [1,2-Dimethylhydrazine co-treated with Folic Acid] results in decreased expression of BRI3 mRNA (PMID 22206623)
- [1,2-Dimethylhydrazine co-treated with Folic Acid] results in decreased expression of BRIX1 mRNA (PMID 22206623)
- [1,2-Dimethylhydrazine co-treated with Folic Acid] results in decreased expression of BRK1 mRNA (PMID 22206623)
- [Methionine deficiency co-treated with Choline deficiency co-treated with Folic Acid deficiency] results in increased methylation of BRMS1 gene (PMID 20938992)
- [1,2-Dimethylhydrazine co-treated with Folic Acid] results in increased expression of BRMS1L mRNA (PMID 22206623)
- [1,2-Dimethylhydrazine co-treated with Folic Acid] results in increased expression of BRPF3 mRNA (PMID 22206623)
- [Methionine deficiency co-treated with Choline deficiency co-treated with Folic Acid deficiency] results in increased methylation of BRSK2 gene (PMID 20938992)
- [1,2-Dimethylhydrazine co-treated with Folic Acid] results in decreased expression of BRWD1 mRNA (PMID 22206623)
- Folic Acid inhibits the reaction [1,2-Dimethylhydrazine results in increased expression of BSG mRNA] (PMID 22206623)
- [1,2-Dimethylhydrazine co-treated with Folic Acid] results in increased expression of BSN mRNA (PMID 22206623)
- [1,2-Dimethylhydrazine co-treated with Folic Acid] results in decreased expression of BSPRY mRNA (PMID 22206623)
- [Methionine deficiency co-treated with Choline deficiency co-treated with Folic Acid deficiency] results in increased expression of BSPRY mRNA (PMID 20938992)
- Folic Acid inhibits the reaction [1,2-Dimethylhydrazine results in increased expression of BST2 mRNA] (PMID 22206623)
- [1,2-Dimethylhydrazine co-treated with Folic Acid] results in decreased expression of BTBD1 mRNA (PMID 22206623)
- [1,2-Dimethylhydrazine co-treated with Folic Acid] results in increased expression of BTBD10 mRNA (PMID 22206623)
- [1,2-Dimethylhydrazine co-treated with Folic Acid] results in decreased expression of BTBD2 mRNA (PMID 22206623)
- [1,2-Dimethylhydrazine co-treated with Folic Acid] results in decreased expression of BTBD6 mRNA (PMID 22206623)
- [1,2-Dimethylhydrazine co-treated with Folic Acid] results in decreased expression of BTBD9 mRNA (PMID 22206623)
- [1,2-Dimethylhydrazine co-treated with Folic Acid] results in decreased expression of BTD mRNA (PMID 22206623)
- [1,2-Dimethylhydrazine co-treated with Folic Acid] results in decreased expression of BTF3 mRNA (PMID 22206623)
- [1,2-Dimethylhydrazine co-treated with Folic Acid] results in decreased expression of BTF3L4 mRNA (PMID 22206623)
- [1,2-Dimethylhydrazine co-treated with Folic Acid] results in decreased expression of BTG1 mRNA (PMID 22206623)
- [Methionine deficiency co-treated with Choline deficiency co-treated with Folic Acid deficiency] results in increased methylation of BTG2 gene (PMID 20938992)
- [1,2-Dimethylhydrazine co-treated with Folic Acid] results in decreased expression of BTG3 mRNA (PMID 22206623)
- [Methionine deficiency co-treated with Choline deficiency co-treated with Folic Acid deficiency] results in increased expression of BTG3 mRNA (PMID 20938992)
- [Methionine deficiency co-treated with Choline deficiency co-treated with Folic Acid deficiency] results in increased expression of BTK mRNA (PMID 20938992)
- [1,2-Dimethylhydrazine co-treated with Folic Acid] results in increased expression of BTN1A1 mRNA (PMID 22206623)
- [Methionine deficiency co-treated with Choline deficiency co-treated with Folic Acid deficiency] results in increased methylation of BTN1A1 gene (PMID 20938992)
- [Methionine deficiency co-treated with Choline deficiency co-treated with Folic Acid deficiency] results in increased expression of BUB1 mRNA (PMID 20938992)
- [Methionine deficiency co-treated with Choline deficiency co-treated with Folic Acid deficiency] results in increased expression of BUB1B mRNA (PMID 20938992)
- [1,2-Dimethylhydrazine co-treated with Folic Acid] results in increased expression of BUD31 mRNA (PMID 22206623)
- [1,2-Dimethylhydrazine co-treated with Folic Acid] results in decreased expression of BZW1 mRNA (PMID 22206623)
- [Methionine deficiency co-treated with Choline deficiency co-treated with Folic Acid deficiency] results in decreased methylation of BZW1 gene (PMID 20938992)
- Folic Acid inhibits the reaction [1,2-Dimethylhydrazine results in increased expression of BZW2 mRNA] (PMID 22206623)
- [Methionine deficiency co-treated with Choline deficiency co-treated with Folic Acid deficiency] results in increased expression of BZW2 mRNA (PMID 20938992)
- [1,2-Dimethylhydrazine co-treated with Folic Acid] results in decreased expression of C1GALT1C1 mRNA (PMID 22206623)
- Folic Acid inhibits the reaction [1,2-Dimethylhydrazine results in increased expression of C1QB mRNA] (PMID 22206623)
- [Methionine deficiency co-treated with Choline deficiency co-treated with Folic Acid deficiency] results in increased expression of C1QB mRNA (PMID 20938992)
- [1,2-Dimethylhydrazine co-treated with Folic Acid] results in decreased expression of C1QBP mRNA (PMID 22206623)
- [1,2-Dimethylhydrazine co-treated with Folic Acid] results in decreased expression of C1QTNF12 mRNA (PMID 22206623)
- [Methionine deficiency co-treated with Choline deficiency co-treated with Folic Acid deficiency] results in increased expression of C1QTNF4 mRNA (PMID 20938992)
- [Methionine deficiency co-treated with Choline deficiency co-treated with Folic Acid deficiency] results in increased expression of C1QTNF6 mRNA (PMID 20938992)
- [Methionine deficiency co-treated with Choline deficiency co-treated with Folic Acid deficiency] results in increased expression of C1QTNF7 mRNA (PMID 20938992)
- [Methionine deficiency co-treated with Choline deficiency co-treated with Folic Acid deficiency] results in decreased expression of C1R mRNA (PMID 20938992)
- [1,2-Dimethylhydrazine co-treated with Folic Acid] results in decreased expression of C1RA mRNA (PMID 22206623)
- [Methionine deficiency co-treated with Choline deficiency co-treated with Folic Acid deficiency] results in decreased expression of C1S mRNA (PMID 20938992)
- [1,2-Dimethylhydrazine co-treated with Folic Acid] results in increased expression of C1S1 mRNA (PMID 22206623)
- [1,2-Dimethylhydrazine co-treated with Folic Acid] results in decreased expression of C2CD2L mRNA (PMID 22206623)
- Folic Acid inhibits the reaction [1,2-Dimethylhydrazine results in decreased expression of C3 mRNA] (PMID 22206623)
- icariin inhibits the reaction [Folic Acid results in increased expression of C3 protein] (PMID 38272249)
- [Methionine deficiency co-treated with Choline deficiency co-treated with Folic Acid deficiency] results in increased expression of C3AR1 mRNA (PMID 20938992)
- [1,2-Dimethylhydrazine co-treated with Folic Acid] results in increased expression of C4B mRNA (PMID 22206623)
- [Methionine deficiency co-treated with Choline deficiency co-treated with Folic Acid deficiency] results in decreased expression of C4B mRNA (PMID 20938992)
- Folic Acid inhibits the reaction [1,2-Dimethylhydrazine results in decreased expression of C8G mRNA] (PMID 22206623)
- [1,2-Dimethylhydrazine co-treated with Folic Acid] results in increased expression of C9ORF72 mRNA (PMID 22206623)
- [Methionine deficiency co-treated with Choline deficiency co-treated with Folic Acid deficiency] results in increased methylation of CABIN1 gene (PMID 20938992)
- [1,2-Dimethylhydrazine co-treated with Folic Acid] results in decreased expression of CABLES1 mRNA (PMID 22206623)
- [1,2-Dimethylhydrazine co-treated with Folic Acid] results in increased expression of CABLES2 mRNA (PMID 22206623)
- [Methionine deficiency co-treated with Choline deficiency co-treated with Folic Acid deficiency] results in decreased expression of CABLES2 mRNA (PMID 20938992)
- [1,2-Dimethylhydrazine co-treated with Folic Acid] results in decreased expression of CACFD1 mRNA (PMID 22206623)
- [1,2-Dimethylhydrazine co-treated with Folic Acid] results in decreased expression of CACHD1 mRNA (PMID 22206623)
- [Methionine deficiency co-treated with Choline deficiency co-treated with Folic Acid deficiency] results in decreased methylation of CACNA1A gene (PMID 20938992)
- [Methionine deficiency co-treated with Choline deficiency co-treated with Folic Acid deficiency] results in decreased methylation of CACNA1B gene (PMID 20938992)
- [Methionine deficiency co-treated with Choline deficiency co-treated with Folic Acid deficiency] results in increased methylation of CACNA1G gene (PMID 20938992)
- [Methionine deficiency co-treated with Choline deficiency co-treated with Folic Acid deficiency] results in increased expression of CACNA2D1 mRNA (PMID 20938992)
- [Methionine deficiency co-treated with Choline deficiency co-treated with Folic Acid deficiency] results in decreased methylation of CACNB2 gene (PMID 20938992)
- [1,2-Dimethylhydrazine co-treated with Folic Acid] results in decreased expression of CACNB3 mRNA (PMID 22206623)
- [Methionine deficiency co-treated with Choline deficiency co-treated with Folic Acid deficiency] results in increased expression of CACNB3 mRNA (PMID 20938992)
- Folic Acid inhibits the reaction [1,2-Dimethylhydrazine results in decreased expression of CACNG7 mRNA] (PMID 22206623)
- [1,2-Dimethylhydrazine co-treated with Folic Acid] results in decreased expression of CACYBP mRNA (PMID 22206623)
- [1,2-Dimethylhydrazine co-treated with Folic Acid] results in increased expression of CADPS mRNA (PMID 22206623)
- [Methionine deficiency co-treated with Choline deficiency co-treated with Folic Acid deficiency] results in increased methylation of CADPS gene (PMID 20938992)
- [Methionine deficiency co-treated with Choline deficiency co-treated with Folic Acid deficiency] results in decreased methylation of CADPS2 gene (PMID 20938992)
- Folic Acid inhibits the reaction [sodium arsenite results in decreased expression of CALB1 protein] (PMID 39720976)
- [1,2-Dimethylhydrazine co-treated with Folic Acid] results in increased expression of CALM1 mRNA (PMID 22206623)
- [1,2-Dimethylhydrazine co-treated with Folic Acid] results in decreased expression of CALM3 mRNA (PMID 22206623)
- [1,2-Dimethylhydrazine co-treated with Folic Acid] results in decreased expression of CALML4 mRNA (PMID 22206623)
- [Methionine deficiency co-treated with Choline deficiency co-treated with Folic Acid deficiency] results in increased expression of CALML4 mRNA (PMID 20938992)
- [Methionine deficiency co-treated with Choline deficiency co-treated with Folic Acid deficiency] results in decreased methylation of CALN1 gene (PMID 20938992)
- Folic Acid inhibits the reaction [1,2-Dimethylhydrazine results in increased expression of CALR mRNA] (PMID 22206623)
- [Methionine deficiency co-treated with Choline deficiency co-treated with Folic Acid deficiency] results in decreased expression of CALR mRNA (PMID 20938992)
- [1,2-Dimethylhydrazine co-treated with Folic Acid] results in decreased expression of CALU mRNA (PMID 22206623)
- Folic Acid inhibits the reaction [1,2-Dimethylhydrazine results in decreased expression of CALY mRNA] (PMID 22206623)
- [Methionine deficiency co-treated with Choline deficiency co-treated with Folic Acid deficiency] results in decreased methylation of CALY gene (PMID 20938992)
- [1,2-Dimethylhydrazine co-treated with Folic Acid] results in decreased expression of CAMK2D mRNA (PMID 22206623)
- [Methionine deficiency co-treated with Choline deficiency co-treated with Folic Acid deficiency] results in increased expression of CAMK2D mRNA (PMID 20938992)
- [1,2-Dimethylhydrazine co-treated with Folic Acid] results in increased expression of CAMK2G mRNA (PMID 22206623)
- [Methionine deficiency co-treated with Choline deficiency co-treated with Folic Acid deficiency] results in increased methylation of CAMK2N1 gene (PMID 20938992)
- [Methionine deficiency co-treated with Choline deficiency co-treated with Folic Acid deficiency] results in decreased methylation of and results in increased expression of CAMKK1 (PMID 20938992)
- [Methionine deficiency co-treated with Choline deficiency co-treated with Folic Acid deficiency] results in decreased methylation of CAMKK1 gene (PMID 20938992)
- [Methionine deficiency co-treated with Choline deficiency co-treated with Folic Acid deficiency] results in increased expression of CAMKK1 mRNA (PMID 20938992)
- [1,2-Dimethylhydrazine co-treated with Folic Acid] results in decreased expression of CAML mRNA (PMID 22206623)
- [Methionine deficiency co-treated with Choline deficiency co-treated with Folic Acid deficiency] results in increased methylation of CAMSAP1 gene (PMID 20938992)
- [Methionine deficiency co-treated with Choline deficiency co-treated with Folic Acid deficiency] results in increased methylation of CAMSAP2 gene (PMID 20938992)
- [Methionine deficiency co-treated with Choline deficiency co-treated with Folic Acid deficiency] results in increased methylation of CAMTA1 gene (PMID 20938992)
- Folic Acid inhibits the reaction [1,2-Dimethylhydrazine results in decreased expression of CAND1 mRNA] (PMID 22206623)
- [Methionine deficiency co-treated with Choline deficiency co-treated with Folic Acid deficiency] results in increased expression of CAND2 mRNA (PMID 20938992)
- [Methionine deficiency co-treated with Choline deficiency co-treated with Folic Acid deficiency] results in decreased methylation of CANT1 gene (PMID 20938992)
- [1,2-Dimethylhydrazine co-treated with Folic Acid] results in increased expression of CAP1 mRNA (PMID 22206623)
- [Methionine deficiency co-treated with Choline deficiency co-treated with Folic Acid deficiency] results in increased expression of CAPG mRNA (PMID 20938992)
- [1,2-Dimethylhydrazine co-treated with Folic Acid] results in decreased expression of CAPN1 mRNA (PMID 22206623)
- [1,2-Dimethylhydrazine co-treated with Folic Acid] results in decreased expression of CAPN10 mRNA (PMID 22206623)
- [1,2-Dimethylhydrazine co-treated with Folic Acid] results in increased expression of CAPN2 mRNA (PMID 22206623)
- [1,2-Dimethylhydrazine co-treated with Folic Acid] results in decreased expression of CAPN5 mRNA (PMID 22206623)
- [Methionine deficiency co-treated with Choline deficiency co-treated with Folic Acid deficiency] results in increased expression of CAPN6 mRNA (PMID 20938992)
- [1,2-Dimethylhydrazine co-treated with Folic Acid] results in decreased expression of CAPN7 mRNA (PMID 22206623)
- [1,2-Dimethylhydrazine co-treated with Folic Acid] results in decreased expression of CAPN9 mRNA (PMID 22206623)
- [1,2-Dimethylhydrazine co-treated with Folic Acid] results in increased expression of CAPNS1 mRNA (PMID 22206623)
- [1,2-Dimethylhydrazine co-treated with Folic Acid] results in decreased expression of CAPRIN1 mRNA (PMID 22206623)
- [Methionine deficiency co-treated with Choline deficiency co-treated with Folic Acid deficiency] results in increased expression of CAPRIN2 mRNA (PMID 20938992)
- [Methionine deficiency co-treated with Choline deficiency co-treated with Folic Acid deficiency] results in increased expression of CAPSL mRNA (PMID 20938992)
- [1,2-Dimethylhydrazine co-treated with Folic Acid] results in decreased expression of CAPZA1 mRNA (PMID 22206623)
- [1,2-Dimethylhydrazine co-treated with Folic Acid] results in decreased expression of CAPZA2 mRNA (PMID 22206623)
- [Methionine deficiency co-treated with Choline deficiency co-treated with Folic Acid deficiency] results in increased methylation of CAPZB gene (PMID 20938992)
- [Methionine deficiency co-treated with Choline deficiency co-treated with Folic Acid deficiency] results in decreased methylation of CAR10 gene (PMID 20938992)
- [1,2-Dimethylhydrazine co-treated with Folic Acid] results in decreased expression of CAR2 mRNA (PMID 22206623)
- [Methionine deficiency co-treated with Choline deficiency co-treated with Folic Acid deficiency] results in increased expression of CAR2 mRNA (PMID 20938992)
- [1,2-Dimethylhydrazine co-treated with Folic Acid] results in decreased expression of CAR4 mRNA (PMID 22206623)
- Folic Acid inhibits the reaction [1,2-Dimethylhydrazine results in increased expression of CARD10 mRNA] (PMID 22206623)
- [Methionine deficiency co-treated with Choline deficiency co-treated with Folic Acid deficiency] results in increased methylation of CARD10 gene (PMID 20938992)
- [1,2-Dimethylhydrazine co-treated with Folic Acid] results in decreased expression of CARHSP1 mRNA (PMID 22206623)
- [Methionine deficiency co-treated with Choline deficiency co-treated with Folic Acid deficiency] results in decreased expression of CARHSP1 mRNA (PMID 20938992)
- Folic Acid inhibits the reaction [Doxorubicin results in decreased expression of CARNMT1 mRNA] (PMID 28608983)
- [1,2-Dimethylhydrazine co-treated with Folic Acid] results in increased expression of CARS1 mRNA (PMID 22206623)
- [1,2-Dimethylhydrazine co-treated with Folic Acid] results in decreased expression of CASKIN2 mRNA (PMID 22206623)
- CASP1 protein affects the reaction [Folic Acid deficiency results in increased expression of IL1B protein] (PMID 22647887)
- CASP1 protein affects the susceptibility to Folic Acid deficiency (PMID 22647887)
- [Folic Acid deficiency results in increased abundance of Homocysteine] promotes the reaction [NLRC3 protein binds to PYCARD protein binds to CASP1 protein] (PMID 22647887)
- PYCARD protein affects the reaction [Folic Acid deficiency results in increased activity of CASP1 protein] (PMID 22647887)
- [Methionine deficiency co-treated with Choline deficiency co-treated with Folic Acid deficiency] results in increased expression of CASP12 mRNA (PMID 20938992)
- [1,2-Dimethylhydrazine co-treated with Folic Acid] results in decreased expression of CASP2 mRNA (PMID 22206623)
- 6,7-dimethyl-2-(2E)-3-(1-methyl-2-phenyl-1H-pyrrolo(2,3-b)pyridin-3-yl-prop-2-enoyl)-1,2,3,4-tetrahydroisoquinoline hydrochloride inhibits the reaction [Folic Acid results in increased activity of CASP3 protein] (PMID 31447676)
- 6,7-dimethyl-2-(2E)-3-(1-methyl-2-phenyl-1H-pyrrolo(2,3-b)pyridin-3-yl-prop-2-enoyl)-1,2,3,4-tetrahydroisoquinoline hydrochloride promotes the reaction [pyrazolanthrone inhibits the reaction [Folic Acid results in increased activity of CASP3 protein]] (PMID 31447676)
- Folic Acid inhibits the reaction [sodium arsenite results in increased cleavage of CASP3 protein] (PMID 39720976)
- [Methionine deficiency co-treated with Choline deficiency co-treated with Folic Acid deficiency] results in decreased expression of CASP3 mRNA (PMID 20938992)
- Nicorandil inhibits the reaction [Folic Acid results in increased expression of CASP3 protein] (PMID 33404076)
- nilotinib inhibits the reaction [Folic Acid results in increased expression of CASP3 protein] (PMID 31593741)
- pyrazolanthrone inhibits the reaction [Folic Acid results in increased activity of CASP3 protein] (PMID 31447676)
- pyrazolanthrone promotes the reaction [6,7-dimethyl-2-(2E)-3-(1-methyl-2-phenyl-1H-pyrrolo(2,3-b)pyridin-3-yl-prop-2-enoyl)-1,2,3,4-tetrahydroisoquinoline hydrochloride inhibits the reaction [Folic Acid results in increased activity of CASP3 protein]] (PMID 31447676)
- Trimetazidine inhibits the reaction [Folic Acid results in increased expression of CASP3 protein] (PMID 35191561)
